MNXR162736: Superoxide formation

Reaction: ubiquinol-9 + 2 O2 = 2 Superoxide + ubiquinone-9
Not balanced or not checked.
Compounds:
- ubiquinol-9 (MNXM1094084; chebi:84424), C54H84O4, charge 0, SMILES COC1=C(O)C(C)=C(C/C=C(\C)CC/C=C(\C)CC/C=C(\C)CC/C=C(\C)CC/C=C(\C)CC/C=C(\C)CC/C=C(\C)CC/C=C(\C)CCC=C(C)C)C(O)=C1OC
- O2 (MNXM735438; chebi:15379), O2, charge 0, SMILES O=O
- Superoxide (MNXM1094127; biggM:sox)
- ubiquinone-9 (MNXM1363635; chebi:18160), C54H82O4, charge 0, SMILES COC1=C(OC)C(=O)C(C/C=C(\C)CC/C=C(\C)CC/C=C(\C)CC/C=C(\C)CC/C=C(\C)CC/C=C(\C)CC/C=C(\C)CC/C=C(\C)CCC=C(C)C)=C(C)C1=O

The same reaction in each source database:
- BiGG SOX_m (Superoxide formation): Ubiquinone-9 + 2 Superoxide = 2 O2 O2 + Ubiquinol-9
